Phospholipid metabolism in Sulfurimonas denitrificans (strain ATCC 33889 / DSM 1251) (Thiomicrospira denitrificans (strain ATCC 33889 / DSM 1251))

Class: Lipid metabolism

Member: Phosphate acyltransferase, gene plsX (Suden_1772), UniProt Q30PN5, EC 2.3.1.274
  a fatty acyl-[ACP] + phosphate = an acyl phosphate + holo-[ACP] [RHEA:42292]
  Location: Cytoplasm
  Function: Catalyzes the reversible formation of acyl-phosphate (acyl-PO(4)) from acyl-[acyl-carrier-protein] (acyl-ACP). This enzyme utilizes acyl-ACP as fatty acyl donor, but not acyl-CoA.
  Evidence for the pathway: by sequence model
Member: Glycerol-3-phosphate acyltransferase, gene plsY (Suden_0666), UniProt Q30ST6, EC 2.3.1.275
  an acyl phosphate + sn-glycerol 3-phosphate = a 1-acyl-sn-glycero-3-phosphate + phosphate [RHEA:34075]
  Location: Cell inner membrane; Multi-pass membrane protein
  Evidence for the pathway: by sequence model
